Betaine
Gobiocypris rarus, Comparative Toxicogenomics Database, MeSH D001622

Interactions in context:
- [Betaine co-treated with bisphenol A] results in decreased expression of APOC1 mRNA (PMID 36860429)
- [Betaine co-treated with bisphenol A] results in decreased expression of APOC2 mRNA (PMID 36860429)
- [Betaine co-treated with bisphenol A] results in decreased expression of APOE mRNA (PMID 36860429)
- [Betaine co-treated with bisphenol A] results in decreased activity of CAT protein (PMID 36860429)
- Betaine inhibits the reaction [bisphenol A results in increased activity of FASN protein] (PMID 36860429)
- [Betaine co-treated with bisphenol A] results in decreased expression of GPD1A mRNA (PMID 36860429)
- [Betaine co-treated with bisphenol A] results in decreased expression of PGK1 mRNA (PMID 36860429)
- [Betaine co-treated with bisphenol A] results in decreased expression of TPI1 mRNA (PMID 36860429)

Effects on cell and tissue processes:
- [Betaine co-treated with bisphenol A] results in increased acetyl-CoA carboxylase activity, in Liver (PMID 36860429)
- [Betaine co-treated with bisphenol A] results in increased carnitine O-palmitoyltransferase activity, in Liver (PMID 36860429)
- [Betaine co-treated with bisphenol A] results in decreased glutathione peroxidase activity, in Liver (PMID 36860429)
- Betaine inhibits the reaction [bisphenol A results in increased glycerol-3-phosphate O-acyltransferase activity], in Liver (PMID 36860429)
- Betaine inhibits the reaction [bisphenol A results in decreased superoxide dismutase activity], in Liver (PMID 36860429)
